Type: protein
Organism: Homo sapiens

Curated causal relations that act on it:
1. [this protein] ([this protein]) down-regulates the activity of [this protein] by phosphorylation at Ser21 (AFIAARGsFDGSSSQ), Ser491 (IQDVGAFsTVKGVAF), Thr492 (QDVGAFStVKGVAFD).
  Evidence (PMID 1527025; in vitro): The major autophosphorylation site yielded the following sequence: DVGAFS488T489VKGVAFEK, where Ser488 and Thr489 are phosphorylated. Additionally, a minor autophosphorylation site was identified at Ser21. we speculate that autophosphorylation of RK may lower the affinity of the enzyme for Rho* via repulsion between phosphorylated sites on Rho* and the kinase.
2. PKA (protein family: PRKACA, PRKACG, PRKACB) down-regulates the activity of [this protein] by phosphorylation at Ser21 (AFIAARGsFDGSSSQ).
  Evidence (PMID 15946941; in vitro): We also determined that cAMP-dependent protein kinase (PKA) phosphorylates [this protein] at Ser(21) and GRK7 at Ser(23) and Ser(36) in vitro. These sites are also phosphorylated when FLAG-tagged [this protein] and GRK7 are expressed in HEK-293 cells treated with forskolin to stimulate the endogenous production of cAMP and activation of PKA.Phosphorylation of [this protein] and GRK7 by PKA reduces the ability of [this protein] and GRK7 to phosphorylate rhodopsin in vitro.
  Evidence (PMID 15946941; Homo sapiens): Phosphorylation of [this protein] and GRK7 by cAMP-dependent Protein Kinase Attenuates Their Enzymatic Activities   We also determined that cAMP-dependent protein kinase (PKA) phosphorylates [this protein] at Ser(21) and GRK7 at Ser(23) and Ser(36) in vitro. These sites are also phosphorylated when FLAG-tagged [this protein] and GRK7 are expressed in HEK-293 cells treated with forskolin to stimulate the endogenous production of cAMP and activation of PKA.
  Evidence (PMID 15946941; in vitro; done): PKA Phosphorylates [this protein] on Ser21. Phosphorylation by PKA inhibits [this protein] activity.

Regulated entity: GRK1
Identifier: Q15835
Protein name: Rhodopsin kinase GRK1